MNXR115107: UDPgalactose:indol-3-ylacetyl-myo-inositol 5-O-D-galactosyltransferase

Reaction: UDP (MNXM1102128) + H(+) (MNXM1) + 5-O-(indol-3-ylacetyl-myo-inositol) D-galactoside (MNXM735229) = UDP-alpha-D-galactose (MNXM1104754) + indole-3-acetyl-1D-myo-inositol (MNXM1106758)
Mass and charge balanced.
Compounds:
- UDP (MNXM1102128; chebi:58223), C9H11N2O12P2, charge -3, SMILES O=C1C=CN([C@@H]2O[C@H](COP(=O)([O-])OP(=O)([O-])[O-])[C@@H](O)[C@H]2O)C(=O)N1
- H(+) (MNXM1; mnx:PROTON), H, charge 1, SMILES [H+]
- 5-O-(indol-3-ylacetyl-myo-inositol) D-galactoside (MNXM735229; metacycM:5-O-INDOL-3-YLACETYL-MYO-ETCETERA), C22H29NO12, charge 0, SMILES O=C(CC1=CNC2=C1C=CC=C2)O[C@@H]1[C@H](O)[C@H](O)[C@@H](O)[C@H](O)[C@H]1O[C@@H]1O[C@H](CO)[C@H](O)[C@H](O)[C@H]1O
- UDP-alpha-D-galactose (MNXM1104754; chebi:66914), C15H22N2O17P2, charge -2, SMILES O=C1C=CN([C@@H]2O[C@H](COP(=O)([O-])OP(=O)([O-])O[C@H]3O[C@H](CO)[C@H](O)[C@H](O)[C@H]3O)[C@@H](O)[C@H]2O)C(=O)N1
- indole-3-acetyl-1D-myo-inositol (MNXM1106758; chebi:15711), C16H19NO7, charge 0, SMILES O=C(CC1=CNC2=CC=CC=C12)O[C@@H]1[C@H](O)[C@H](O)[C@@H](O)[C@H](O)[C@H]1O
EC numbers: 2.4.1.156 (indolylacetyl-myo-inositol galactosyltransferase)

The same reaction in each source database:
- MetaCyc 2.4.1.156-RXN: UDP-alpha-D-galactose + 1D-1-O-(indol-3-yl)acetyl-myo-inositol => H+ + 5-O-(indol-3-ylacetyl-myo-inositol) D-galactoside + UDP
- ModelSEED rxn03010 (UDPgalactose:indol-3-ylacetyl-myo-inositol 5-O-D-galactosyltransferase; 5-O-D-galactosyltransferase; R04334; UDP-alpha-D-galactose:(indol-3-yl)acetyl-myo-inositol 5-O-D-galactosyltransferase; UDP-galactose:(indol-3-yl)acetyl-myo-inositol 5-O-D-galactosyltransferase; UDP-galactose:indol-3-ylacetyl-myo-inositol 5-O-D-galactosyltransferase; UDPgalactose:indol-3-ylacetyl-myo-inositol; indol-3-ylacetyl-myo-inositol galactoside synthase; indolylacetyl-myo-inositol galactosyltransferase; uridine diphosphogalactose-indolylacetylinositol galactosyltransferase): UDP-galactose + Indole-3-acetyl-myo-inositol = UDP + 5-O-(Indol-3-ylacetyl-myo-inositol) D-galactoside
- ModelSEED rxn42307: Indole-3-acetyl-myo-inositol + UDP-D-galactopyranose = UDP + 5-O-(Indol-3-ylacetyl-myo-inositol) D-galactoside
